Carbaryl
Magallana gigas, Comparative Toxicogenomics Database, MeSH D012721

Interactions in context:
- [alachlor co-treated with metolachlor co-treated with Atrazine co-treated with terbutylazine co-treated with Diuron co-treated with fosetyl-Al co-treated with Carbaryl co-treated with Glyphosate] results in increased activity of CAT protein (PMID 22012874)
- [alachlor co-treated with metolachlor co-treated with Atrazine co-treated with terbutylazine co-treated with Diuron co-treated with fosetyl-Al co-treated with Carbaryl co-treated with Glyphosate] results in increased activity of GLUL protein (PMID 22012874)

Effects on cell and tissue processes:
- [alachlor co-treated with metolachlor co-treated with Atrazine co-treated with terbutylazine co-treated with Diuron co-treated with fosetyl-Al co-treated with Carbaryl co-treated with Glyphosate] results in increased cellular response to DNA damage stimulus (PMID 22012874)
- [alachlor co-treated with metolachlor co-treated with Atrazine co-treated with terbutylazine co-treated with Diuron co-treated with fosetyl-Al co-treated with Carbaryl co-treated with Glyphosate] results in increased glutathione transferase activity (PMID 22012874)
